Exchange and demand reactions in Komagataella pastoris
Subsystem of Torres2019 - Contextualized P. pastoris GSMM under glucose growth and various oxygenation levels (BioModels MODEL1910040001), a genome-scale metabolic model of Komagataella pastoris. It holds 1 reaction.

Boundary reactions, extracellular space, leaves the system: Thau.